Pathway: peptidoglycan biosynthesis
Organism: Gluconobacter oxydans (strain 621H) (Gluconobacter suboxydans)

Class: Cell wall biogenesis

Member: D-alanine--D-alanine ligase, gene ddl (GOX0161), UniProt Q5FUJ2, EC 6.3.2.4
  2 D-alanine + ATP = D-alanyl-D-alanine + ADP + phosphate + H(+) [RHEA:11224]
  Cofactors: Mg(2+), Mn(2+)
  Location: Cytoplasm
  Evidence for the pathway: by sequence model
Member: Phospho-N-acetylmuramoyl-pentapeptide-transferase, gene mraY (GOX0155), UniProt Q5FUJ8, EC 2.7.8.13
  UDP-N-acetyl-alpha-D-muramoyl-L-alanyl-gamma-D-glutamyl-meso-2,6-diaminopimeloyl-D-alanyl-D-alanine + di-trans,octa-cis-undecaprenyl phosphate = di-trans,octa-cis-undecaprenyl diphospho-N-acetyl-alpha-D-muramoyl-L-alanyl-D-glutamyl-meso-2,6-diaminopimeloyl-D-alanyl-D-alanine + UMP [RHEA:28386]
  Cofactors: Mg(2+)
  Location: Cell inner membrane; Multi-pass membrane protein
  Evidence for the pathway: by sequence model
Member: UDP-N-acetylglucosamine 1-carboxyvinyltransferase, gene murA (GOX0850), UniProt Q5FSM2, EC 2.5.1.7
  phosphoenolpyruvate + UDP-N-acetyl-alpha-D-glucosamine = UDP-N-acetyl-3-O-(1-carboxyvinyl)-alpha-D-glucosamine + phosphate [RHEA:18681]
  Location: Cytoplasm
  Evidence for the pathway: by sequence model
Member: UDP-N-acetylenolpyruvoylglucosamine reductase, gene murB (GOX0160), UniProt Q5FUJ3, EC 1.3.1.98
  UDP-N-acetyl-alpha-D-muramate + NADP(+) = UDP-N-acetyl-3-O-(1-carboxyvinyl)-alpha-D-glucosamine + NADPH + H(+) [RHEA:12248]
  Cofactors: FAD
  Location: Cytoplasm
  Evidence for the pathway: by sequence model
Member: UDP-N-acetylmuramate--L-alanine ligase, gene murC (GOX0159), UniProt Q5FUJ4, EC 6.3.2.8
  UDP-N-acetyl-alpha-D-muramate + L-alanine + ATP = UDP-N-acetyl-alpha-D-muramoyl-L-alanine + ADP + phosphate + H(+) [RHEA:23372]
  Location: Cytoplasm
  Function: Cell wall formation.
  Evidence for the pathway: by sequence model
Member: UDP-N-acetylmuramoylalanine--D-glutamate ligase, gene murD (GOX0156), UniProt Q5FUJ7, EC 6.3.2.9
  UDP-N-acetyl-alpha-D-muramoyl-L-alanine + D-glutamate + ATP = UDP-N-acetyl-alpha-D-muramoyl-L-alanyl-D-glutamate + ADP + phosphate + H(+) [RHEA:16429]
  Location: Cytoplasm
  Evidence for the pathway: by sequence model
Member: UDP-N-acetylglucosamine--N-acetylmuramyl-(pentapeptide) pyrophosphoryl-undecaprenol N-acetylglucosamine transferase, gene murG (GOX0158), UniProt Q5FUJ5, EC 2.4.1.227
  di-trans,octa-cis-undecaprenyl diphospho-N-acetyl-alpha-D-muramoyl-L-alanyl-D-glutamyl-meso-2,6-diaminopimeloyl-D-alanyl-D-alanine + UDP-N-acetyl-alpha-D-glucosamine = di-trans,octa-cis-undecaprenyl diphospho-[N-acetyl-alpha-D-glucosaminyl-(1->4)]-N-acetyl-alpha-D-muramoyl-L-alanyl-D-glutamyl-meso-2,6-diaminopimeloyl-D-alanyl-D-alanine + UDP + H(+) [RHEA:31227]
  Location: Cell inner membrane; Peripheral membrane protein; Cytoplasmic side
  Function: Cell wall formation. Catalyzes the transfer of a GlcNAc subunit on undecaprenyl-pyrophosphoryl-MurNAc-pentapeptide (lipid intermediate I) to form undecaprenyl-pyrophosphoryl-MurNAc-(pentapeptide)GlcNAc (lipid intermediate II).
  Evidence for the pathway: by sequence model
